EC 1.6.5.8: NADH:ubiquinone reductase (Na+-transporting) (BRENDA)
Synonyms: complex I, dNADH:K3 oxidoreductase, Na(+)-pumping NADH:quinone oxidoreductase, Na(+)-translocating NADH-quinone reductase subunit B, Na(+)-translocating NADH-quinone reductase subunit D, Na(+)-translocating NADH-quinone reductase subunit E, Na(+)-translocating NADH:quinone oxidoreductase, Na(+)-translocating NADH:ubiquinone oxidoreductase, Na+-motive NADH:quinone oxidoreductase, Na+-NQR, Na+-pumping NADH: quinone oxidoreductase, Na+-pumping NADH:quinone oxidoreductase, Na+-translocating complex 1, Na+-translocating NADH dehydrogenase, Na+-translocating NADH-quinone oxidoreductase, Na+-translocating NADH-quinone reductase, Na+-translocating NADH-ubiquinone oxidoreductase, Na+-translocating NADH:quinone oxidoreductase, Na+-translocating NADH:ubiquinone oxidoreductase, Na+-translocatingNADH:quinone oxidoreductase, Na1-NQR, NADH:quinone oxidoreductase, Na’-dependent NADH-ubiquinone oxidoreductase, NDH-1, NQR, NQR-1, NQR-2, NqrA, NqrB, NqrC, NqrD, NqrF, sodium ion-translocating NADH:quinone oxidoreductase, sodium motive NADH:quinone oxidoreductase, sodium pumping NADH:quinone oxidoreductase, sodium-translocating NADH:quinone oxidoreductase